Organism: Yersinia pestis bv. Antiqua (strain Nepal516)

Sub-pathway: phosphatidylglycerol from CDP-diacylglycerol
Step 1 of 2: CDP-diacylglycerol--glycerol-3-phosphate 3-phosphatidyltransferase, gene pgsA (YPN_2257), UniProt Q1CHE5, EC 2.7.8.5
  a CDP-1,2-diacyl-sn-glycerol + sn-glycerol 3-phosphate = a 1,2-diacyl-sn-glycero-3-phospho-(1'-sn-glycero-3'-phosphate) + CMP + H(+) [RHEA:12593]
  Location: Cell inner membrane; Multi-pass membrane protein
  Evidence for the pathway: by sequence model

Pathway: phosphatidylglycerol biosynthesis (phospholipid metabolism) in Yersinia pestis bv. Antiqua (strain Nepal516).
